Class: enzyme

Ligands:
- BI-D1870 (inhibitor, inhibition, family selective; pIC50 7.5; human; PMID 17040210)
- GSK-1838705A (inhibitor, inhibition; pIC50 5.8; human; PMID 19825801)
- GSK429286A (inhibitor, inhibition; pIC50 6.1; human; PMID 17201405)
- compound 33 [PMID: 19364658] (inhibitor, inhibition; pIC50 6.5; human; PMID 19364658)
- compound E22 [PMID: 31298542] (inhibitor, inhibition; pIC50 6.9; human; PMID 31298542)
- dorsomorphin (inhibitor, inhibition; pIC50 6.7; human; PMID 20932747)
- prexasertib (inhibitor, inhibition; pIC50 8.1; human; PMID 26141948)

Target: ribosomal protein S6 kinase A1
Family: RSK subfamily
Genes: human RPS6KA1; mouse Rps6ka1; rat Rps6ka1